A compound

## Properties
* Formula: C17H22O5
* Exact mass: 306.1467
* Mol weight: 306.35

## Classification
* Phytochemical compounds > Terpenoids > Sesquiterpenoids (C15) > Pseudoguaianolide

Name of this compound: Tenulin
KEGG compound C09557

## Cross-references
* CAS: 19202-92-7
* PubChem: 11748
* KNApSAcK: C00003372
* NIKKAJI: J82.133K
